14-hydroxydocosahexaenoic acid
Mus musculus, Comparative Toxicogenomics Database, MeSH C059528

Interactions in context:
- 14-hydroxydocosahexaenoic acid inhibits the reaction [[[Dietary Fats co-treated with Cholesterol, Dietary] results in increased susceptibility to Silver Compounds] which results in decreased expression of ALOX5 mRNA] (PMID 34601004)
- 14-hydroxydocosahexaenoic acid inhibits the reaction [[Dietary Fats co-treated with Cholesterol, Dietary] promotes the reaction [Silver Compounds results in increased expression of CCL2 mRNA]] (PMID 34601004)
- 14-hydroxydocosahexaenoic acid inhibits the reaction [[Dietary Fats co-treated with Cholesterol, Dietary] promotes the reaction [Silver Compounds results in increased expression of CCL2 protein]] (PMID 34601004)
- 14-hydroxydocosahexaenoic acid inhibits the reaction [Silver Compounds results in increased expression of CCL2 protein] (PMID 34601004)
- 14-hydroxydocosahexaenoic acid inhibits the reaction [[Silver Compounds results in increased susceptibility to [Dietary Fats co-treated with Cholesterol, Dietary]] which results in increased expression of CCL2 mRNA] (PMID 34601004)
- 14-hydroxydocosahexaenoic acid inhibits the reaction [[Silver Compounds results in increased susceptibility to [Dietary Fats co-treated with Cholesterol, Dietary]] which results in increased expression of CCL2 protein] (PMID 34601004)
- [Silver Compounds results in increased susceptibility to 14-hydroxydocosahexaenoic acid] which results in increased expression of CCL2 mRNA (PMID 34601004)
- 14-hydroxydocosahexaenoic acid inhibits the reaction [[Dietary Fats co-treated with Cholesterol, Dietary] promotes the reaction [Silver Compounds results in increased expression of CXCL2 mRNA]] (PMID 34601004)
- 14-hydroxydocosahexaenoic acid inhibits the reaction [[Dietary Fats co-treated with Cholesterol, Dietary] promotes the reaction [Silver Compounds results in increased expression of CXCL2 protein]] (PMID 34601004)
- 14-hydroxydocosahexaenoic acid inhibits the reaction [Silver Compounds results in increased expression of CXCL2 mRNA] (PMID 34601004)
- 14-hydroxydocosahexaenoic acid inhibits the reaction [Silver Compounds results in increased expression of CXCL2 protein] (PMID 34601004)
- 14-hydroxydocosahexaenoic acid inhibits the reaction [[Silver Compounds results in increased susceptibility to [Dietary Fats co-treated with Cholesterol, Dietary]] which results in increased expression of CXCL2 mRNA] (PMID 34601004)
- 14-hydroxydocosahexaenoic acid inhibits the reaction [[Silver Compounds results in increased susceptibility to [Dietary Fats co-treated with Cholesterol, Dietary]] which results in increased expression of CXCL2 protein] (PMID 34601004)
- [Silver Compounds results in increased susceptibility to 14-hydroxydocosahexaenoic acid] which results in increased expression of CXCL2 mRNA (PMID 34601004)
- 14-hydroxydocosahexaenoic acid inhibits the reaction [[Dietary Fats co-treated with Cholesterol, Dietary] promotes the reaction [Silver Compounds results in increased expression of IL6 mRNA]] (PMID 34601004)
- 14-hydroxydocosahexaenoic acid inhibits the reaction [[Dietary Fats co-treated with Cholesterol, Dietary] promotes the reaction [Silver Compounds results in increased expression of IL6 protein]] (PMID 34601004)
- 14-hydroxydocosahexaenoic acid inhibits the reaction [Silver Compounds results in increased expression of IL6 mRNA] (PMID 34601004)
- 14-hydroxydocosahexaenoic acid inhibits the reaction [Silver Compounds results in increased expression of IL6 protein] (PMID 34601004)
- 14-hydroxydocosahexaenoic acid inhibits the reaction [[Silver Compounds results in increased susceptibility to [Dietary Fats co-treated with Cholesterol, Dietary]] which results in increased expression of IL6 mRNA] (PMID 34601004)
- 14-hydroxydocosahexaenoic acid inhibits the reaction [[Silver Compounds results in increased susceptibility to [Dietary Fats co-treated with Cholesterol, Dietary]] which results in increased expression of IL6 protein] (PMID 34601004)

Effects on cell and tissue processes:
- 14-hydroxydocosahexaenoic acid inhibits the reaction [[Dietary Fats co-treated with Cholesterol, Dietary] promotes the reaction [Silver Compounds results in increased positive regulation of neutrophil extravasation]], in Lung (PMID 34601004)
- 14-hydroxydocosahexaenoic acid inhibits the reaction [[Silver Compounds results in increased susceptibility to [Dietary Fats co-treated with Cholesterol, Dietary]] which results in increased positive regulation of neutrophil extravasation], in Lung (PMID 34601004)
- [Formaldehyde affects regulation of lipid metabolic process] which results in increased abundance of 14-hydroxydocosahexaenoic acid, in Lung (PMID 39992237)
- KIT gene mutant form inhibits the reaction [[Formaldehyde affects regulation of lipid metabolic process] which results in increased abundance of 14-hydroxydocosahexaenoic acid], in Lung (PMID 39992237)
- 14-hydroxydocosahexaenoic acid inhibits the reaction [[[Dietary Fats co-treated with Cholesterol, Dietary] results in increased susceptibility to Silver Compounds] which results in increased unsaturated fatty acid metabolic process], in Lung (PMID 34601004)
- 14-hydroxydocosahexaenoic acid inhibits the reaction [[[[Dietary Fats co-treated with Cholesterol, Dietary] results in increased susceptibility to Silver Compounds] which results in increased unsaturated fatty acid metabolic process] which results in decreased abundance of 14-hydroxydocosahexaenoic acid], in Lung (PMID 34601004)
- 14-hydroxydocosahexaenoic acid inhibits the reaction [[[[Dietary Fats co-treated with Cholesterol, Dietary] results in increased susceptibility to Silver Compounds] which results in increased unsaturated fatty acid metabolic process] which results in decreased abundance of 17-hydroxy-4,7,10,13,15,19-docosahexaenoic acid], in Lung (PMID 34601004)
- 14-hydroxydocosahexaenoic acid inhibits the reaction [[[[Dietary Fats co-treated with Cholesterol, Dietary] results in increased susceptibility to Silver Compounds] which results in increased unsaturated fatty acid metabolic process] which results in decreased abundance of Docosahexaenoic Acids], in Lung (PMID 34601004)
- 14-hydroxydocosahexaenoic acid inhibits the reaction [[[[Dietary Fats co-treated with Cholesterol, Dietary] results in increased susceptibility to Silver Compounds] which results in increased unsaturated fatty acid metabolic process] which results in decreased abundance of resolvin D1], in Lung (PMID 34601004)
- 14-hydroxydocosahexaenoic acid inhibits the reaction [[[[Dietary Fats co-treated with Cholesterol, Dietary] results in increased susceptibility to Silver Compounds] which results in increased unsaturated fatty acid metabolic process] which results in increased abundance of Arachidonic Acid], in Lung (PMID 34601004)
- 14-hydroxydocosahexaenoic acid inhibits the reaction [[Silver Compounds results in increased susceptibility to [Dietary Fats co-treated with Cholesterol, Dietary]] which results in increased unsaturated fatty acid metabolic process], in Lung (PMID 34601004)
- 14-hydroxydocosahexaenoic acid inhibits the reaction [[[Silver Compounds results in increased susceptibility to [Dietary Fats co-treated with Cholesterol, Dietary]] which results in increased unsaturated fatty acid metabolic process] which results in increased abundance of Arachidonic Acid], in Lung (PMID 34601004)
- 14-hydroxydocosahexaenoic acid inhibits the reaction [[[Silver Compounds results in increased susceptibility to [Dietary Fats co-treated with Cholesterol, Dietary]] which results in increased unsaturated fatty acid metabolic process] which results in increased abundance of Docosahexaenoic Acids], in Lung (PMID 34601004)
- [14-hydroxydocosahexaenoic acid results in increased susceptibility to [Dietary Fats co-treated with Cholesterol, Dietary]] which results in increased unsaturated fatty acid metabolic process, in Lung (PMID 34601004)
- [[14-hydroxydocosahexaenoic acid results in increased susceptibility to [Dietary Fats co-treated with Cholesterol, Dietary]] which results in increased unsaturated fatty acid metabolic process] which results in decreased abundance of 17-hydroxy-4,7,10,13,15,19-docosahexaenoic acid, in Lung (PMID 34601004)
- 18(R)-hydroxyeicosapentaenoic acid inhibits the reaction [[[[Dietary Fats co-treated with Cholesterol, Dietary] results in increased susceptibility to Silver Compounds] which results in increased unsaturated fatty acid metabolic process] which results in decreased abundance of 14-hydroxydocosahexaenoic acid], in Lung (PMID 34601004)
- [[[Dietary Fats co-treated with Cholesterol, Dietary] results in increased susceptibility to Silver Compounds] which results in increased unsaturated fatty acid metabolic process] which results in decreased abundance of 14-hydroxydocosahexaenoic acid, in Lung (PMID 34601004)
